Organism: Pseudomonas aeruginosa PAO1
Source: Abasy Atlas

Activated targets (8):
- rsmZ (PA3621.1), regulatory RNA RsmZ: strong evidence
- rsmY (PA0527.1), regulatory RNA RsmY: strong evidence
- csrA (PA0905), carbon storage regulator: strong evidence
- lasR (PA1430), transcriptional regulator LasR: strong evidence
- PA2958.1, RgsA: strong evidence
- hcnA (PA2193), hydrogen cyanide synthase HcnA: strong evidence
- hcnC (PA2195), hydrogen cyanide synthase HcnC: strong evidence
- hcnB (PA2194), hydrogen cyanide synthase HcnB: strong evidence

Targets with no stated sign (120):
- PA2874, hypothetical protein: strong evidence
- PA3973, transcriptional regulator: strong evidence
- cobB2 (PA1197), NAD-dependent deacetylase: strong evidence
- PA0557, hypothetical protein: strong evidence
- PA0028, hypothetical protein: strong evidence
- speH (PA4773), hypothetical protein: strong evidence
- PA3328, FAD-dependent monooxygenase: strong evidence
- PA0851, hypothetical protein: strong evidence
- PA1012, hypothetical protein: strong evidence
- PA5149.1, tRNA-Phe: strong evidence
- pauA (PA1017), pimeloyl-CoA synthetase: strong evidence
- mutY (PA5147), A / G specific adenine glycosylase: strong evidence
- pslJ (PA2240), protein PslJ: strong evidence
- PA0157, resistance-nodulation-cell division (RND) efflux membrane fusion protein: strong evidence
- PA2864, hypothetical protein: strong evidence
- PA0158, resistance-nodulation-cell division (RND) efflux transporter: strong evidence
- PA5543, hypothetical protein: strong evidence
- PA3510, hypothetical protein: strong evidence
- PA4312, hypothetical protein: strong evidence
- PA2471, hypothetical protein: strong evidence
- PA1069, hypothetical protein: strong evidence
- PA3592, hypothetical protein: strong evidence
- PA3214, hypothetical protein: strong evidence
- PA4896, RNA polymerase sigma factor: strong evidence
- PA3325, hypothetical protein: strong evidence
- PA3761, N-acetyl-D-glucosamine phosphotransferase system transporter: strong evidence
- PA3110, hypothetical protein: strong evidence
- aguR (PA0294), transcriptional regulator AguR: strong evidence
- desB (PA4888), acyl-CoA desaturase: strong evidence
- PA0277, hypothetical protein: strong evidence
- PA4019, aromatic acid decarboxylase: strong evidence
- PA4654, major facilitator superfamily transporter: strong evidence
- PA0165, hypothetical protein: strong evidence
- pchG (PA4224), pyochelin biosynthetic protein PchG: strong evidence
- pchF (PA4225), pyochelin synthetase: strong evidence
- PA3342, hypothetical protein: strong evidence
- cobH (PA2905), precorrin-8X methylmutase: strong evidence
- ppgL (PA4204), periplasmic gluconolactonase, PpgL: strong evidence
- pelC (PA3062), protein PelC: strong evidence
- pelB (PA3063), protein PelB: strong evidence
- xcpT (PA3101), general secretion pathway protein G: strong evidence
- PA3892, hypothetical protein: strong evidence
- PA0344, hypothetical protein: strong evidence
- PA3899, RNA polymerase sigma factor: strong evidence
- PA1300, ECF subfamily sigma-70 factor: strong evidence
- PA3457, hypothetical protein: strong evidence
- PA0172, hypothetical protein: strong evidence
- PA4488, hypothetical protein: strong evidence
- PA4948, hypothetical protein: strong evidence
- PA3375, ABC transporter ATP-binding protein: strong evidence
- PA3077, two-component response regulator: strong evidence
- PA3572, hypothetical protein: strong evidence
- recD (PA4283), exodeoxyribonuclease V subunit alpha: strong evidence
- PA4340, hypothetical protein: strong evidence
- PA4171, protease: strong evidence
- eddB (PA3909), extracelullar DNA degradation protein EddB: strong evidence
- PA4676, carbonic anhydrase: strong evidence
- PA5167, C4-dicarboxylate-binding protein: strong evidence
- lldA (PA2382), L-lactate dehydrogenase: strong evidence
- pvdS (PA2426), extracytoplasmic-function sigma-70 factor: strong evidence
- PA1055, monovalent cation/H+ antiporter subunit C: strong evidence
- PA0691, hypothetical protein: strong evidence
- PA0102, carbonic anhydrase: strong evidence
- PA5517, hypothetical protein: strong evidence
- PA3959, hypothetical protein: strong evidence
- tonB (PA5531), protein TonB1: strong evidence
- exsB (PA1712), exoenzyme S synthesis protein B: strong evidence
- PA4987, transcriptional regulator: strong evidence
- PA3564, hypothetical protein: strong evidence
- PA4475, hypothetical protein: strong evidence
- lpdV (PA2250), dihydrolipoamide dehydrogenase: strong evidence
- rhlE (PA0428), ATP-dependent RNA helicase: strong evidence
- rhlR (PA3477), transcriptional regulator RhlR: strong evidence
- greB (PA2859), transcription elongation factor GreB: strong evidence
- PA4586, hypothetical protein: strong evidence
- aruI (PA4977), hypothetical protein: strong evidence
- PA4992, hypothetical protein: strong evidence
- PA5210, secretion pathway ATPase: strong evidence
- PA3313, hypothetical protein: strong evidence
- PA1107, hypothetical protein: strong evidence
- PA1473, hypothetical protein: strong evidence
- PA2301, hypothetical protein: strong evidence
- PA0802, hypothetical protein: strong evidence
- foxI (PA2468), ECF sigma factor FoxI: strong evidence
- PA4112, sensor/response regulator hybrid protein: strong evidence
- PA2588, transcriptional regulator: strong evidence
- PA5342, transcriptional regulator: strong evidence
- PA1200, hypothetical protein: strong evidence
- cyoA (PA1317), cytochrome o ubiquinol oxidase subunit II: strong evidence
- PA4611, hypothetical protein: strong evidence
- aprE (PA1247), alkaline protease secretion protein AprE: strong evidence
- PA2502, hypothetical protein: strong evidence
- PA3309, hypothetical protein: strong evidence
- PA4510, hypothetical protein: strong evidence
- PA1363, ECF subfamily sigma-70 factor: strong evidence
- glnD (PA3658), PII uridylyl-transferase: strong evidence
- PA4925, hypothetical protein: strong evidence
- PA4291, hypothetical protein: strong evidence
- dsbE (PA1481), cytochrome C biogenesis protein CcmG: strong evidence
- PA1287, glutathione peroxidase: strong evidence
- PA0874, hypothetical protein: strong evidence
- PA0041a, transposase: strong evidence
- PA0703, major facilitator superfamily transporter: strong evidence
- amiC (PA3364), aliphatic amidase expression-regulating protein: strong evidence
- PA0138, ABC transporter permease: strong evidence
- PA1211, hypothetical protein: strong evidence
- PA3533, hypothetical protein: strong evidence
- PA0540, hypothetical protein: strong evidence
- liuE (PA2011), hydroxymethylglutaryl-CoA lyase: strong evidence
- pyrG (PA3637), CTP synthetase: strong evidence
- PA2504, hypothetical protein: strong evidence
- PA0422, hypothetical protein: strong evidence
- PA5136, hypothetical protein: strong evidence
- amiR (PA3363), aliphatic amidase regulator: strong evidence
- PA4685, hypothetical protein: strong evidence
- PA3669, hypothetical protein: strong evidence
- PA3749, major facilitator superfamily transporter: strong evidence
- vreI (PA0675), ECF sigma factor VreI: strong evidence
- PA4289, transporter: strong evidence
- PA1295, hypothetical protein: strong evidence

Regulon: gacA regulon
Regulator gene: PA2586, response regulator GacA
